Cell plasticity modulation by flavonoids in resistant breast carcinoma targeting the nuclear factor kappa B signaling
Cell plasticity modulation by flavonoids in resistant breast carcinoma targeting the nuclear factor kappa B signaling. Peter Kubatka, et al. Cancer Metastasis Rev. 2024;43(1):87-113. PMC11016017, F3

Flavonoids as potential inhibitors of the NF-κB pathway, which may act as sensitizers of the chemoresistant BC and/or chemopreventive agents. Selected flavonoids can overcome BC chemoresistance by blocking TME, ABC transporters, crucial signaling pathways, CSCs, growth factors, and DNA damage and via inducing p53 activity, apoptosis, autophagy, and cell cycle arrest. Abbreviations: BC, breast carcinoma; TME, tumor microenvironment; NF-κB, nuclear factor-kappa B; VEGF, vascular endothelial growth factor; PI3K, phosphoinositide 3-kinases; MMPs, matrix metallopeptidases; IL, interleukin; TNF-α, tumor necrosis factor-α; MDR, multi-drug resistance; MRP1, multidrug resistance-associated protein 1; AKT, protein kinase B; ERK, extracellular signal-regulated kinases; ROS, reactive oxygen species; DSB, double-strand breaks; SSB, single-strand breaks; ATR, ataxia telangiectasia and Rad3-related protein; ATM, ataxia telangiectasia mutated protein; PARP-1, poly [ADP-ribose] polymerase 1; EMT, epithelial-mesenchymal transition; ABCB1, multi-drug resistance protein 1 (MDR-1); P-gp, P-glycoprotein; CSCs, cancer stem cells; mTOR, mammalian target of rapamycin; FOXO3, forkhead box O3; JNK, c-Jun N-terminal kinase; p38, mitogen-activated protein kinase; JAK, Januse kinase; STAT, signal transducer and activator of transcription; Nrp 1, neuropilin-1; TLRs, Toll-like receptors; TGF-β, transforming growth factor beta; RANKL, receptor activator of nuclear factor-κB ligand; IKKα, IκB kinase α; OCT4, octamer-binding transcription factor 4; ALDH1, aldehyde dehydrogenase 1; SOX2, SRY-box transcription factor 2; NANOG, NANOG homeobox; CD44, cluster of differentiation 44; ABC, ATP binding cassette

Possible Homo sapiens genes, matched automatically to the figure's text: ATM, ATR, BAX, IRAK4, MT-CO2, SIRT6, CD44, CD24, NANOG, EGFR, TNF, MTOR, SOX2, SMYD3
